Automatic matches of the figure's words to Homo sapiens gene names (unchecked): CGAS, IRF3, IRF7, TNF

Caption: Schematic representation of the speculative role of an individual’s pre-vaccination virome composition in shaping vaccine-induced immune responses. The left panel represents the diversity of virome components—commensal viruses, latent viruses (e.g., herpesviruses, Torque Teno Virus), and acute infections—differing in abundance, diversity, and strain-specific features. The central panel explains the principal intrinsic immune-sensing pathways activated by viral elements, such as Toll-like receptors (TLRs), RIG-I-like receptors, and the cGAS-STING pathway, that converge on intracellular transcription factors IRF3, IRF7, and NF-κB. These pathways trigger the release of type I interferons and inflammatory cytokines. The right panel shows how such pre-existing immune conditions driven by the virome can modulate the vaccines’ immunogenicity to enhance, leave untouched, or diminish responses. The figure highlights the bidirectionality of virome–vaccine interactions: pre-activation may function as a natural adjuvant, while excessive immune noise or tolerance can suppress responsiveness to vaccines. Abbreviations: TLR, Toll-like receptor; NF-κB, nuclear factor kappa-light-chain-enhancer of activated B cells; IRF, interferon regulatory factor; cGAS, cyclic GMP–AMP synthase; STING, stimulator of interferon genes. (Created with BioRender.com.)
Paper: Role of the Virome in Vaccine-Induced Immunization. Rossella Cianci, et al. Vaccines (Basel). 2025 Sep;13(9). PMC12474315, F3
Pathway figure: Speculative role of an individual’s pre-vaccination virome composition in shaping vaccine-induced immune responses
